rps3 (ZFIN:ZDB-GENE-030131-8494)
GO-CAM causal activity model. Organism: Danio rerio.

Annotated activities:
- rps3 acts causally upstream of or within chordate embryonic development [PMID 17183665]
- rps3 acts causally upstream of or within erythrocyte differentiation [PMID 24417973]